Cellular response to starvation

Organism: Homo sapiens
Source: Reactome R-HSA-9711097; GO: cellular response to starvation (GO:0009267)

Parent pathway: Cellular responses to stress
Child pathways:
- Response of EIF2AK4 (GCN2) to amino acid deficiency
- Amino acids regulate mTORC1

Deprivation of nutrients triggers diverse short- and long terms adaptations in cells. Here we have annotated two aspects of cellular responses to amino acid deprivation, ones mediated by EIF2AK4 and ones mediated by mTORC.
EIF2AK4 (GCN2) senses amino acid deficiency by binding uncharged tRNAs near the ribosome, and phosphorylating EIF2S1 (reviewed in Chaveroux et al. 2010, Castilho et al. 2014, Gallinetti et al. 2013, Bröer and Bröer 2017, Wek 2018). This reduces translation of most mRNAs but increases translation of mRNAs, notably ATF4, that mediate stress responses (reviewed in Kilberg et al. 2012, Wortel et al. 2017; Dever and Hinnebusch 2005).
The mTORC1 complex acts as an integrator that regulates translation, lipid synthesis, autophagy, and cell growth in response to multiple inputs, notably glucose, oxygen, amino acids, and growth factors such as insulin (reviewed in Sabatini 2017, Meng et al. 2018, Kim and Guan 2019).
MTOR, the kinase subunit of mTORC1, is activated by interaction with RHEB:GTP at the cytosolic face of lysosomal membrane (Long et al. 2005, Tee et al. 2005, Long et al. 2007, Yang et al. 2017). This process is regulated by various individual amino acids (reviewed in Zhuang et al. 2019, Wolfson and Sabatini 2017, Yao et al. 2017) and is reversed in response to the removal of amino acids, through the action of TSC1 (Demetriades et al. 2014).
References, PMID: 15878852, 15854902, 28546457, 24732012, 29440070, 16098514, 20188139, 30602761, 28686218, 29236692, 28768171, 28797581, 17470430, 24529380, 15837415, 29311260, 23216249, 30844724, 29078414, 22585903

Members (sub-pathways included) (161): ASNS, ATF2, ATF3, ATF4, ATP6V0B, ATP6V0C, ATP6V0D1, ATP6V0D2, ATP6V0E1, ATP6V0E2, ATP6V1A, ATP6V1B1, ATP6V1B2, ATP6V1C1, ATP6V1C2, ATP6V1D, ATP6V1E1, ATP6V1E2, ATP6V1F, ATP6V1G1, ATP6V1G2, ATP6V1G3, ATP6V1H, CASTOR1, CASTOR2, CEBPB, CEBPG, DDIT3, DEPDC5, EIF2AK4, EIF2S1, EIF2S2, EIF2S3, FAU, FLCN, FNIP1, FNIP2, GCN1, IMPACT, ITFG2, J01866, KICS2, KPTN, LAMTOR1, LAMTOR2, LAMTOR3, LAMTOR4, LAMTOR5, M11167, MIOS, MLST8, MTOR, NPRL2, NPRL3, RHEB, RPL10, RPL10A, RPL10L, RPL11, RPL12, RPL13, RPL13A, RPL14, RPL15, RPL17, RPL18, RPL18A, RPL19, RPL21, RPL22, RPL22L1, RPL23, RPL23A, RPL24, RPL26, RPL26L1, RPL27, RPL27A, RPL28, RPL29, RPL3, RPL30, RPL31, RPL32, RPL34, RPL35, RPL35A, RPL36, RPL36A, RPL36AL, RPL37, RPL37A, RPL38, RPL39, RPL39L, RPL3L, RPL4, RPL41, RPL5, RPL6, RPL7, RPL7A, RPL8, RPL9, RPLP0, RPLP1, RPLP2, RPS10, RPS11, RPS12, RPS13, RPS14, RPS15, RPS15A, RPS16, RPS17, RPS18, RPS19, RPS2, RPS20, RPS21, RPS23, RPS24, RPS25, RPS26, RPS27, RPS27A, RPS27L, RPS28, RPS29, RPS3, RPS3A, RPS4X, RPS4Y1, RPS4Y2, RPS5, RPS6, RPS7, RPS8, RPS9, RPSA, RPTOR, RRAGA, RRAGB, RRAGC, RRAGD, SAMTOR, SEC13, SEH1L, SESN1, SESN2, SH3BP4, SLC38A9, SZT2, TCIRG1, TRIB3, UBA52, V00589, WDR24, WDR59, X03205